Organism: Homo sapiens

Receptors in cell-cell communication lists:
ITGAV+ITGB3: listed by CellChatDB (via LIANA), CellChatDB v2, Cellinker (via LIANA), LIANA consensus; PERIOSTIN signalling; secreted signaling; PMID 26721738
ITGAV+ITGB5: listed by CellChatDB (via LIANA), CellChatDB v2, Cellinker (via LIANA), LIANA consensus; PERIOSTIN signalling; secreted signaling; PMID 26721738
PTK7 (Inactive tyrosine-protein kinase 7): listed by LIANA consensus, NicheNet v2, connectomeDB2020; secreted ligand; PMID 30348980
ITGAV (Integrin alpha-V): listed by ConnectomeDB2025, NicheNet v2; PMID 12235007, 27905395
ITGB3 (Integrin beta-3): listed by ConnectomeDB2025, NicheNet v2; PMID 12235007
ITGB5 (Integrin beta-5): listed by ConnectomeDB2025, NicheNet v2; PMID 12235007
STAB1 (Stabilin-1): listed by ConnectomeDB2025; PMID 36325910
STAB2 (Stabilin-2): listed by ConnectomeDB2025; PMID 36325910

Ligand: POSTN
Protein name: Periostin